RMD9 (SGD:S000003075)
GO-CAM causal activity model. Organism: Saccharomyces cerevisiae S288C.

Annotated activities:
- RMD9 has mRNA binding [high throughput direct assay: PMID 23222640]
- RMD9 acts in regulation of mRNA stability [mutant phenotype: PMID 17194787]
- RMD9 acts in translational initiation [genetic interaction: PMID 17194786]
- RMD9 acts in aerobic respiration [mutant phenotype: PMID 17194787]
Other statements:
- RMD9 (located in mitochondrion) [high throughput direct assay: PMID 14576278]